# Methylmalonyl-CoA
KEGG compound C02557
Also called: Methylmalonyl coenzyme A; 2-Methylmalonyl-CoA

## Properties
- Formula: C25H40N7O19P3S
- Exact mass: 867.1313
- Mol weight: 867.61

## Reactions
- Acyl-CoA + n Methylmalonyl-CoA + 2n NADPH + 2n H+ + Acyl-carrier protein <=> Multi-methyl-branched acyl-[acp] + (n+1) CoA + n CO2 + 2n NADP+ + n H2O (R05189, EC 2.3.1.111, 2.3.1.252)
- Methylmalonyl-CoA <=> Propanoyl-CoA + CO2 (R05373, EC 4.1.1.9)
- 5 Methylmalonyl-CoA + 2 Malonyl-CoA + (2S)-Ethylmalonyl-CoA + 7 NADPH + 7 H+ <=> 8 CoA + Tylactone + 8 CO2 + 3 H2O + 7 NADP+ (R06448)
- Malonyl-CoA + 6 Methylmalonyl-CoA + 6 NADPH + 6 H+ <=> 8,8a-Deoxyoleandolide + 7 CoA + 7 CO2 + H2O + 6 NADP+ (R06453)
- 2-Methylbutanoyl-CoA + 5 Methylmalonyl-CoA + 7 Malonyl-CoA + 9 NADPH + 9 H+ <=> 6,8a-Seco-6,8a-deoxy-5-oxoavermectin ''2a'' aglycone + 12 CO2 + 13 CoA + 5 H2O + 9 NADP+ (R06480)
- 2-Methylbutanoyl-CoA + 5 Methylmalonyl-CoA + 7 Malonyl-CoA + 9 NADPH + 9 H+ <=> 6,8a-Seco-6,8a-deoxy-5-oxoavermectin ''1a'' aglycone + 12 CO2 + 13 CoA + 6 H2O + 9 NADP+ (R06481)
- 2-Methylpropanoyl-CoA + 5 Methylmalonyl-CoA + 7 Malonyl-CoA + 9 NADPH + 9 H+ <=> 6,8a-Seco-6,8a-deoxy-5-oxoavermectin ''2b'' aglycone + 12 CO2 + 13 CoA + 5 H2O + 9 NADP+ (R06482)
- 2-Methylpropanoyl-CoA + 5 Methylmalonyl-CoA + 7 Malonyl-CoA + 9 NADPH + 9 H+ <=> 6,8a-Seco-6,8a-deoxy-5-oxoavermectin ''1b'' aglycone + 12 CO2 + 13 CoA + 6 H2O + 9 NADP+ (R06483)
- Eicosanoyl-CoA + 4 Methylmalonyl-CoA + 8 NADPH + 8 H+ + Acyl-carrier protein <=> C32-Mycocerosyl-[acp] + 5 CoA + 4 CO2 + 8 NADP+ + 4 H2O (R11450, EC 2.3.1.111)
- Stearoyl-CoA + 3 Methylmalonyl-CoA + 6 NADPH + 6 H+ + Acyl-carrier protein <=> C27-Mycolipanoyl-[acp] + 4 CoA + 3 CO2 + 6 NADP+ + 3 H2O (R11451, EC 2.3.1.252)
- 3 Malonyl-CoA + 5 Methylmalonyl-CoA + 7 NADPH + 7 H+ <=> Protomycinolide IV + 8 CoA + 8 CO2 + 4 H2O + 7 NADP+ (R12660)

## Pathways
- Biosynthesis of 12-, 14- and 16-membered macrolides (map00522)
- Metabolic pathways (map01100)
- Biosynthesis of secondary metabolites (map01110)

## Modules
- Tylosin biosynthesis, methylmalonyl-CoA + malonyl-CoA => tylactone => tylosin (M00773)
- Oleandomycin biosynthesis, malonyl-CoA + methylmalonyl-CoA => 8,8a-deoxyoleandolide => oleandomycin (M00775)
- Mycinamicin biosynthesis, malonyl-CoA + methylmalonyl-CoA => protomycinolide IV => mycinamicin II (M00934)

## Cross-references
- CAS: 1264-45-5
- PubChem: 5558
- ChEBI: 16625
- PDB-CCD: MCA[PDBj]
- J-GLOBAL: J1.074.511J
